Organism: Shewanellaceae
Source: RegPrecise 3
Regulator type: Transcription factor
Regulation mode: repressor
Genomes: Shewanella sp MR-4 (29 genes); Shewanella sp MR-7 (29 genes); Shewanella sp ANA-3 (29 genes); Shewanella oneidensis MR-1 (29 genes); Shewanella piezotolerans WP3 (26 genes); Shewanella denitrificans OS217 (29 genes); Shewanella frigidimarina NCIMB 400 (29 genes); Shewanella putrefaciens CN-32 (29 genes); Shewanella loihica PV-4 (25 genes); Shewanella baltica OS155 (28 genes); Shewanella amazonensis SB2B (28 genes); Shewanella sp W3-18-1 (29 genes); Shewanella woodyi ATCC 51908 (27 genes); Shewanella pealeana ATCC 700345 (27 genes); Shewanella sediminis HAW-EB3 (28 genes); Shewanella halifaxensis HAW-EB4 (28 genes)
Most common sites: GTTTACGTTAACGTAATG, CTTTACCTTTACGTAAAC, CTTTACGTTCGCGTAAAC, GTTGACGTTAACGTTAAC, CCTTACGTTTACGTAAAG, CTTTACGTTAACGTAAAG

Regulated gene orthologs, most conserved first:
- gltB (glutamate synthase, large subunit): 16 of 16 genomes (Shewmr4_2872, Shewmr7_2954, Shewana3_3050, SO_1325, swp_3803, Sden_2790, Sfri_2951, Sputcn32_1136, Shew_1032, Sbal_1178, Sama_0857, Sputw3181_3028, Swoo_1221, Spea_1013, Ssed_1126, Shal_1061)
- gltD (glutamate synthase, small subunit): 16 of 16 genomes (Shewmr4_2873, Shewmr7_2955, Shewana3_3051, SO_1324, swp_3804, Sden_2791, Sfri_2952, Sputcn32_1135, Shew_1031, Sbal_1177, Sama_0856, Sputw3181_3029, Swoo_1220, Spea_1012, Ssed_1125, Shal_1060)
- bkdA1 (3-methyl-2-oxobutanoate dehydrogenase complex, E1 component, alpha subunit): 16 of 16 genomes (Shewmr4_2028, Shewmr7_1947, Shewana3_2131, SO_2339, swp_2606, Sden_1786, Sfri_1935, Sputcn32_1885, Shew_1925, Sbal_2222, Sama_1709, Sputw3181_2123, Swoo_2278, Spea_2246, Ssed_2329, Shal_2234)
- bkdA2 (3-methyl-2-oxobutanoate dehydrogenase complex, E1 component, beta subuni): 16 of 16 genomes (Shewmr4_2027, Shewmr7_1948, Shewana3_2130, SO_2340, swp_2605, Sden_1787, Sfri_1936, Sputcn32_1886, Shew_1926, Sbal_2221, Sama_1710, Sputw3181_2122, Swoo_2279, Spea_2245, Ssed_2328, Shal_2233)
- bkdB (3-methyl-2-oxobutanoate dehydrogenase complex, E2 component): 16 of 16 genomes (Shewmr4_2026, Shewmr7_1949, Shewana3_2129, SO_2341, swp_2604, Sden_1788, Sfri_1937, Sputcn32_1887, Shew_1927, Sbal_2220, Sama_1711, Sputw3181_2121, Swoo_2280, Spea_2244, Ssed_2327, Shal_2232)
- ldh (leucine dehydrogenase): 16 of 16 genomes (Shewmr4_1598, Shewmr7_1673, Shewana3_1742, SO_2638, swp_1857, Sden_1823, Sfri_2265, Sputcn32_2238, Shew_1555, Sbal_2483, Sama_2067, Sputw3181_1771, Swoo_2710, Spea_2543, Ssed_1877, Shal_1711)
- aceB (malate synthase A): 16 of 16 genomes (Shewmr4_2767, Shewmr7_2845, Shewana3_2943, SO_1483, swp_1433, Sden_1245, Sfri_1101, Sputcn32_1238, Shew_1275, Sbal_1316, Sama_2381, Sputw3181_2866, Swoo_1528, Spea_1290, Ssed_1414, Shal_1352)
- liuR (branched chain amino acid metabolism regulator, MerR family): 16 of 16 genomes (Shewmr4_2321, Shewmr7_2393, Shewana3_1673, SO_1898, swp_3441, Sden_2244, Sfri_2726, Sputcn32_1720, Shew_2569, Sbal_2827, Sama_1363, Sputw3181_2305, Swoo_3222, Spea_2796, Ssed_1459, Shal_2901)
- liuA (isovaleryl-CoA dehydrogenase): 16 of 16 genomes (Shewmr4_2322, Shewmr7_2394, Shewana3_1672, SO_1897, swp_3442, Sden_2245, Sfri_2727, Sputcn32_1719, Shew_2570, Sbal_2828, Sama_1362, Sputw3181_2306, Swoo_3223, Spea_2797, Ssed_1458, Shal_2902)
- liuB (3-methylcrotonyl CoA carboxylase, beta subunit): 16 of 16 genomes (Shewmr4_2323, Shewmr7_2395, Shewana3_1671, SO_1896, swp_3443, Sden_2246, Sfri_2728, Sputcn32_1718, Shew_2571, Sbal_2829, Sama_1361, Sputw3181_2307, Swoo_3224, Spea_2798, Ssed_1457, Shal_2903)
- liuC (methylglutaconyl-CoA hydratase): 16 of 16 genomes (Shewmr4_2324, Shewmr7_2396, Shewana3_1670, SO_1895, swp_3444, Sden_2247, Sfri_2729, Sputcn32_1717, Shew_2572, Sbal_2830, Sama_1360, Sputw3181_2308, Swoo_3225, Spea_2799, Ssed_1456, Shal_2904)
- liuD (methylcrotonyl-CoA carboxylase, biotin-containing subunit): 16 of 16 genomes (Shewmr4_2325, Shewmr7_2397, Shewana3_1669, SO_1894, swp_3445, Sden_2248, Sfri_2730, Sputcn32_1716, Shew_2573, Sbal_2831, Sama_1359, Sputw3181_2309, Swoo_3226, Spea_2800, Ssed_1455, Shal_2905)
- liuE (hydroxymethylglutaryl-CoA lyase): 16 of 16 genomes (Shewmr4_2326, Shewmr7_2398, Shewana3_1668, SO_1893, swp_3448, Sden_2250, Sfri_2731, Sputcn32_1715, Shew_2574, Sbal_2832, Sama_1358, Sputw3181_2310, Swoo_3227, Spea_2802, Ssed_1454, Shal_2907)
- ivdA (3-ketoacyl-CoA thiolase): 16 of 16 genomes (Shewmr4_2597, Shewmr7_2664, Shewana3_2771, SO_1677, swp_3387, Sden_1943, Sfri_1338, Sputcn32_1397, Shew_1667, Sbal_1495, Sama_1375, Sputw3181_2704, Swoo_3202, Spea_2783, Ssed_1473, Shal_2878)
- ivdB (methylmalonate-semialdehyde dehydrogenase): 16 of 16 genomes (Shewmr4_2596, Shewmr7_2663, Shewana3_2770, SO_1678, swp_3386, Sden_1942, Sfri_1339, Sputcn32_1398, Shew_1668, Sbal_1496, Sama_1376, Sputw3181_2703, Swoo_3201, Spea_2782, Ssed_1474, Shal_2877)
- ivdC (branched-chain acyl-CoA dehydrogenase): 16 of 16 genomes (Shewmr4_2595, Shewmr7_2662, Shewana3_2769, SO_1679, swp_3385, Sden_1941, Sfri_1340, Sputcn32_1399, Shew_1669, Sbal_1497, Sama_1377, Sputw3181_2702, Swoo_3200, Spea_2781, Ssed_1475, Shal_2876)
- ivdD (enoyl-CoA hydratase): 16 of 16 genomes (Shewmr4_2594, Shewmr7_2661, Shewana3_2768, SO_1680, swp_3384, Sden_1940, Sfri_1341, Sputcn32_1400, Shew_1670, Sbal_1498, Sama_1378, Sputw3181_2701, Swoo_3199, Spea_2780, Ssed_1476, Shal_2875)
- ivdE (3-hydroxyisobutyryl-CoA hydrolase): 16 of 16 genomes (Shewmr4_2593, Shewmr7_2660, Shewana3_2767, SO_1681, swp_3383, Sden_1939, Sfri_1342, Sputcn32_1401, Shew_1671, Sbal_1499, Sama_1379, Sputw3181_2700, Swoo_3198, Spea_2779, Ssed_1477, Shal_2874)
- ivdF (3-hydroxyisobutyrate dehydrogenase): 16 of 16 genomes (Shewmr4_2592, Shewmr7_2659, Shewana3_2766, SO_1682, swp_3382, Sden_1938, Sfri_1343, Sputcn32_1402, Shew_1672, Sbal_1500, Sama_1380, Sputw3181_2699, Swoo_3197, Spea_2778, Ssed_1478, Shal_2873)
- ivdG (3-hydroxyacyl-CoA dehydrogenase): 16 of 16 genomes (Shewmr4_2591, Shewmr7_2658, Shewana3_2765, SO_1683, swp_3381, Sden_1937, Sfri_1344, Sputcn32_1403, Shew_1673, Sbal_1501, Sama_1381, Sputw3181_2698, Swoo_3196, Spea_2777, Ssed_1479, Shal_2872)
- etfB (electron transfer flavoprotein, beta subunit): 16 of 16 genomes (Shewmr4_1352, Shewmr7_1417, Shewana3_1405, SO_3145, swp_3472, Sden_2539, Sfri_2748, Sputcn32_2511, Shew_2584, Sbal_2847, Sama_1169, Sputw3181_1497, Swoo_3236, Spea_2855, Ssed_1445, Shal_2945)
- etfA (electron transfer flavoprotein, alpha subunit): 16 of 16 genomes (Shewmr4_1353, Shewmr7_1418, Shewana3_1406, SO_3144, swp_3471, Sden_2538, Sfri_2747, Sputcn32_2510, Shew_2583, Sbal_2846, Sama_1170, Sputw3181_1498, Swoo_3235, Spea_2854, Ssed_1446, Shal_2944)
- thrA (aspartate kinase): 15 of 16 genomes (Shewmr4_1138, Shewmr7_1209, Shewana3_1139, SO_3415, swp_3750, Sden_2740, Sfri_2906, Sputcn32_2735, Sbal_1227, Sama_0905, Sputw3181_1277, Swoo_1270, Spea_1066, Ssed_1175, Shal_1114)
- thrB (homoserine kinase): 15 of 16 genomes (Shewmr4_1139, Shewmr7_1210, Shewana3_1140, SO_3414, swp_3749, Sden_2739, Sfri_2905, Sputcn32_2734, Sbal_1228, Sama_0906, Sputw3181_1278, Swoo_1271, Spea_1067, Ssed_1176, Shal_1115)
- thrC (threonine synthase): 15 of 16 genomes (Shewmr4_1140, Shewmr7_1211, Shewana3_1141, SO_3413, swp_3748, Sden_2738, Sfri_2904, Sputcn32_2733, Sbal_1229, Sama_0907, Sputw3181_1279, Swoo_1272, Spea_1068, Ssed_1177, Shal_1116)
- liuF (acetyl-CoA:acetoacetate-CoA transferase, beta subunit): 15 of 16 genomes (Shewmr4_2327, Shewmr7_2399, Shewana3_1667, SO_1892, Sden_2251, Sfri_2732, Sputcn32_1714, Shew_2575, Sbal_2833, Sama_1357, Sputw3181_2311, Swoo_3228, Spea_2803, Ssed_1453, Shal_2908)
- liuG (acetyl-CoA:acetoacetate-CoA transferase, alpha subunit): 15 of 16 genomes (Shewmr4_2328, Shewmr7_2400, Shewana3_1666, SO_1891, Sden_2252, Sfri_2733, Sputcn32_1713, Shew_2576, Sbal_2834, Sama_1356, Sputw3181_2312, Swoo_3229, Spea_2804, Ssed_1452, Shal_2909)
- tyrR (aromatic amino acid biosynthesis/transport transciptional regulator): 7 of 16 genomes (Shewmr4_2605, Shewmr7_2672, Shewana3_2779, SO_1669, Sfri_1330, Sputcn32_1388, Sputw3181_2713)
- aceA (isocitrate lyase): 1 of 16 genomes (SO_1484)

Regulog: LiuR - Shewanellaceae
Biological process: Branched-chain amino acid degradation
Regulator family: MerR
